Caption: Pathway for DIP biosynthesis using l-[1-13C]myo-inositol-1-phosphate as a labeled precursor. The asterisks highlight the positions of labeled carbon atoms in the several intermediate metabolites and end products as established in this work from 13C- and 31P-NMR analyses of reaction mixtures containing the bifunctional enzyme IPCT/DIPPS (see the text for details). Dashes are used to designate the carbon atoms in the phosphorylated inositol moiety.
Paper: Bifunctional CTP:Inositol-1-Phosphate Cytidylyltransferase/CDP-Inositol:Inositol-1-Phosphate Transferase, the Key Enzyme for Di-myo-Inositol-Phosphate Synthesis in Several (Hyper)thermophiles  . Marta V. Rodrigues, et al. J Bacteriol. 2007 Aug;189(15):5405-5412. PMC1951816, F4
Pathway figure: Pathway for DIP biosynthesis using l-[1-13C]myo-inositol-1-phosphate as a labeled precursor
